Mechanism of QE action
Quercetin prevents hepatic fibrosis by inhibiting hepatic stellate cell activation and reducing autophagy via the TGF-β1/Smads and PI3K/Akt pathways. Liwei Wu, et al. Sci Rep. 2017;7:9289. PMC5571156, Figure 7

Mechanism of QE action. Notes: Quercetin inhibited the secrete of TGF-β1, which affected the TGF-β1/Smads signaling pathway and PI3K/Akt signaling pathway. When TGF-β1 bound with its trans-membrane receptors, Smad2 and Smad3 were activated and form a complex with Smad4.The complex then moved into the nuclear and regulate its downstream effectors. At the same time, quercetin activated the PI3K/Akt signaling pathway, which also took actions to modulate cellular actions. These two pathway had a complex cross talk in cytoplasma, and finally inhibited autophagy progression.

Possible Homo sapiens genes, matched automatically to the figure's text: SMAD2, SMAD3, SMAD4
